Fgf13 (MGI:MGI:109178)
GO-CAM causal activity model. Organism: Mus musculus.

Annotated activities:
- Fgf13 acts causally upstream of or within MAPK cascade [GO_REF:0000008]
- Fgf13 acts causally upstream of or within learning or memory [PMID 34184986]
- Fgf13 acts causally upstream of or within neuron migration [PMID 34184986]
- Fgf13 acts causally upstream of or within branching morphogenesis of a nerve [PMID 34184986]
- Fgf13 has protein kinase activator activity [GO_REF:0000008]
Other statements:
- Fgf13 (located in cytoplasm) [GO_REF:0000008]
- Fgf13 (located in cytosol) [PMID 10644718]
- Fgf13 (located in nucleus) [PMID 10644718]